# RARA (retinoic acid receptor alpha)

Organism: Homo sapiens
Source: CollecTRI
Content: signed transcription factor to target gene interactions collected from curated and text-mined resources

Activated targets (46):
- ABCA1 (ATP binding cassette subfamily A member 1): ExTRI, NTNU curated; PMID 19752193, 22353356
- APOC3 (apolipoprotein C3): ExTRI, GEREDB, TFactS; PMID 9691099, 9893992
- CD1D (CD1d molecule): ExTRI, GEREDB; PMID 16982809
- CD38 (CD38 molecule): GEREDB; PMID 10048416, 16329108, 7511050, 9160665
- CDKN1A (cyclin dependent kinase inhibitor 1A): ExTRI, NTNU curated, TRRUST; PMID 10356361, 21383775, 24821728
- CEBPE (CCAAT enhancer binding protein epsilon): ExTRI, GEREDB, NTNU curated, TFactS; PMID 12032776, 14576045
- CRABP1 (cellular retinoic acid binding protein 1): TRRUST; PMID 18000064
- CRH (corticotropin releasing hormone): ExTRI, TRRUST; PMID 19596122, 24346134
- CXCR5 (C-X-C motif chemokine receptor 5): DoRothEA-A, ExTRI, HTRI, TRRUST; PMID 14993281
- FGF2 (fibroblast growth factor 2): GEREDB; PMID 11230116
- FGF8 (fibroblast growth factor 8): GEREDB; PMID 20190807
- FGFBP1 (fibroblast growth factor binding protein 1): ExTRI, TRRUST; PMID 11077050
- FOS (Fos proto-oncogene, AP-1 transcription factor subunit): GEREDB; PMID 19546303, 9507016
- FOXP3 (forkhead box P3): GEREDB; PMID 17951529
- GDNF (glial cell derived neurotrophic factor): GEREDB; PMID 17470563
- HES6 (hes family bHLH transcription factor 6): ExTRI, NTNU curated; PMID 24038081
- HOXA1 (homeobox A1): GEREDB, IntAct; PMID 19131338, 25303530
- HSD17B2 (hydroxysteroid 17-beta dehydrogenase 2): DoRothEA-A, HTRI, TRRUST; PMID 17538076, 18270252
- ICAM1 (intercellular adhesion molecule 1): ExTRI, TRRUST; PMID 1355009, 7647034, 7914515
- IFNGR1 (interferon gamma receptor 1): GEREDB; PMID 16085646
- IGFBP3 (insulin like growth factor binding protein 3): ExTRI, GEREDB; PMID 14715249, 9153223
- ITGB2 (integrin subunit beta 2): GEREDB; PMID 8634442
- KLF4 (KLF transcription factor 4): ExTRI, NTNU curated; PMID 22337869
- KRT13 (keratin 13): GEREDB; PMID 20456496
- KRT4 (keratin 4): GEREDB; PMID 20456496
- LAMB1 (laminin subunit beta 1): ExTRI, GEREDB; PMID 2556699, 8645318
- MMP2 (matrix metallopeptidase 2): GEREDB; PMID 10415749
- MUC5B (mucin 5B, oligomeric mucus/gel-forming): GEREDB; PMID 12042033
- MYC (MYC proto-oncogene, bHLH transcription factor): ExTRI, NTNU curated; PMID 19855079
- NR1I3 (nuclear receptor subfamily 1 group I member 3): DoRothEA-A, HTRI, TRRUST; PMID 20211151
- OXT (oxytocin/neurophysin I prepropeptide): SIGNOR, TFactS; PMID 6153132
- POU5F1 (POU class 5 homeobox 1): ExTRI, GEREDB, NTNU curated, TFactS; PMID 10692469, 20564199, 7823919
- PRKCA (protein kinase C alpha): TRRUST; PMID 11525643
- RARB (retinoic acid receptor beta): DoRothEA-A, ExTRI, TRRUST; PMID 10629053, 10629091, 10929206, 11497266, 11839811, 1316240, 1318502, 14528273, 1650576, 16613989, 16782888, 16832676 and 7 more
- RBP2 (retinol binding protein 2): ExTRI, GEREDB, NTNU curated; PMID 8015546, 8288643, 8530418
- RXRG (retinoid X receptor gamma): SIGNOR; PMID 1310351
- SCD (stearoyl-CoA desaturase): TRRUST; PMID 11397803
- SFTPB (surfactant protein B): ExTRI, GEREDB, TRRUST; PMID 10070102, 10617585, 11274148, 15044588
- SLC10A1 (solute carrier family 10 member 1): ExTRI, TFactS; PMID 10722729, 12105223, 12547402, 14701722
- SLC34A3 (solute carrier family 34 member 3): ExTRI, NTNU curated; PMID 20507281
- SLCO1B3 (solute carrier organic anion transporter family member 1B3): ExTRI, NTNU curated, SIGNOR; PMID 15322262
- SOX9 (SRY-box transcription factor 9): GEREDB; PMID 19131338
- TGFB2 (transforming growth factor beta 2): GEREDB; PMID 10938282
- THBD (thrombomodulin): GEREDB, TRRUST; PMID 11036068, 15020266, 9269772, 9720716
- TNFRSF10A (TNF receptor superfamily member 10a): ExTRI, NTNU curated; PMID 21685476
- TNFRSF12A (TNF receptor superfamily member 12A): ExTRI, NTNU curated; PMID 22521346

Repressed targets (18):
- ABCC3 (ATP binding cassette subfamily C member 3): ExTRI, TRRUST; PMID 17272513
- ACACB (acetyl-CoA carboxylase beta): ExTRI, GEREDB; PMID 12642900
- ACTG2 (actin gamma 2, smooth muscle): GEREDB; PMID 10364073
- ANXA8 (annexin A8): TRRUST; PMID 1313714
- APP (amyloid beta precursor protein): GEREDB; PMID 20950278
- BCL2 (BCL2 apoptosis regulator): NTNU curated; PMID 21310893
- CCNA1 (cyclin A1): DoRothEA-A, SIGNOR, TRRUST; PMID 11090075
- CYP4F2 (cytochrome P450 family 4 subfamily F member 2): ExTRI, NTNU curated; PMID 11162441
- EDN1 (endothelin 1): ExTRI, NTNU curated; PMID 11730831
- EGFR (epidermal growth factor receptor): SIGNOR; PMID 11788593
- MACROD1 (mono-ADP ribosylhydrolase 1): TRRUST; PMID 19698236
- NR4A1 (nuclear receptor subfamily 4 group A member 1): GEREDB, SIGNOR; PMID 10772826
- PCNA (proliferating cell nuclear antigen): ExTRI, NTNU curated; PMID 21310893
- PPARG (peroxisome proliferator activated receptor gamma): GEREDB; PMID 11586487
- PTGS2 (prostaglandin-endoperoxide synthase 2): GEREDB; PMID 11980644
- RPSA (ribosomal protein SA): GEREDB; PMID 20548792
- STAT1 (signal transducer and activator of transcription 1): ExTRI, NTNU curated; PMID 21768647
- VEGFA (vascular endothelial growth factor A): ExTRI, GEREDB; PMID 11804877, 15613498, 17470563, 18326047

Targets with no sign in the literature, counted as activated by default (124):
- ABCA12 (ATP binding cassette subfamily A member 12): ExTRI, NTNU curated; PMID 17611579
- ABCC2 (ATP binding cassette subfamily C member 2): ExTRI, TFactS; PMID 10722729, 12145812
- ABCG1 (ATP binding cassette subfamily G member 1): ExTRI; PMID 22353356
- ABCG2 (ATP binding cassette subfamily G member 2 (JR blood group)): ExTRI, NTNU curated; PMID 23262099
- ADA (adenosine deaminase): ExTRI; PMID 11345900
- ADRB1 (adrenoceptor beta 1): TFactS; PMID 9448745
- AKT1 (AKT serine/threonine kinase 1): ExTRI; PMID 16613989
- ALDH1A1 (aldehyde dehydrogenase 1 family member A1): TFactS; PMID 21262915
- ALDH2 (aldehyde dehydrogenase 2 family member): ExTRI; PMID 10995752, 18992716
- ALOX5 (arachidonate 5-lipoxygenase): ExTRI; PMID 24130502
- APLN (apelin): ExTRI; PMID 23992409
- APOA2 (apolipoprotein A2): ExTRI; PMID 8668150
- APRT (adenine phosphoribosyltransferase): ExTRI; PMID 24714214
- ASB2 (ankyrin repeat and SOCS box containing 2): ExTRI; PMID 11566180
- BABAM2 (BRISC and BRCA1 A complex member 2): ExTRI; PMID 8387200
- BHLHE40 (basic helix-loop-helix family member e40): ExTRI; PMID 21867633
- BTG2 (BTG anti-proliferation factor 2): DoRothEA-A; PMID 17234770
- CADM1 (cell adhesion molecule 1): ExTRI; PMID 21672091
- CALCA (calcitonin related polypeptide alpha): ExTRI; PMID 8413210
- CASP9 (caspase 9): DoRothEA-A, ExTRI; PMID 16166294
- CCR9 (C-C motif chemokine receptor 9): ExTRI, NTNU curated; PMID 21148038, 23460729, 23814022
- CD28 (CD28 molecule): ExTRI; PMID 17785809
- CDKN2A (cyclin dependent kinase inhibitor 2A): ExTRI; PMID 10766818, 18829110
- CDKN2B (cyclin dependent kinase inhibitor 2B): ExTRI; PMID 18829110, 23062266
- CERK (ceramide kinase): ExTRI; PMID 19903244
- CHEK2 (checkpoint kinase 2): ExTRI; PMID 18829110
- CRABP2 (cellular retinoic acid binding protein 2): GEREDB; PMID 15870697
- CREBBP (CREB binding lysine acetyltransferase): ExTRI; PMID 16417649, 21110951, 23321499
- CSN3 (casein kappa): ExTRI; PMID 23613978
- CXCL8 (C-X-C motif chemokine ligand 8): GEREDB; PMID 15337793
- CYP1A1 (cytochrome P450 family 1 subfamily A member 1): TRRUST; PMID 15325265
- CYP26A1 (cytochrome P450 family 26 subfamily A member 1): ExTRI; PMID 12719467
- CYP7A1 (cytochrome P450 family 7 subfamily A member 1): ExTRI; PMID 10777541
- DAPK1 (death associated protein kinase 1): ExTRI; PMID 18829110
- DAPK2 (death associated protein kinase 2): ExTRI; PMID 24038216
- DUSP1 (dual specificity phosphatase 1): GEREDB; PMID 12186877
- ESR1 (estrogen receptor 1): ExTRI; PMID 9626663
- ETS1 (ETS proto-oncogene 1, transcription factor): TRRUST; PMID 11327309
- F2R (coagulation factor II thrombin receptor): GEREDB; PMID 9473767
- F3 (coagulation factor III, tissue factor): ExTRI, GEREDB, NTNU curated; PMID 10865976, 14597990, 20133705
- FGFR1 (fibroblast growth factor receptor 1): ExTRI; PMID 11839811, 21949697
- FLI1 (Fli-1 proto-oncogene, ETS transcription factor): ExTRI; PMID 9444955
- FOLR2 (folate receptor beta): ExTRI, HTRI; PMID 12543860, 16740727
- FOXC1 (forkhead box C1): IntAct; PMID 25303530
- G0S2 (G0/G1 switch 2): HTRI; PMID 21310893
- GH1 (growth hormone 1): ExTRI; PMID 8625613
- GHRHR (growth hormone releasing hormone receptor): ExTRI; PMID 12645859, 8625613
- GNRH1 (gonadotropin releasing hormone 1): ExTRI; PMID 8625613
- GNRH2 (gonadotropin releasing hormone 2): ExTRI, TRRUST; PMID 17451432
- GPRC5A (G protein-coupled receptor class C group 5 member A): DoRothEA-A, HTRI; PMID 17239240, 19279407
- GREB1 (growth regulating estrogen receptor binding 1): IntAct; PMID 25303530
- HCK (HCK proto-oncogene, Src family tyrosine kinase): ExTRI, TRRUST; PMID 21993313
- HK3 (hexokinase 3): ExTRI; PMID 22498738
- HLA-DRB1 (major histocompatibility complex, class II, DR beta 1): ExTRI; PMID 10766818, 20724538
- HNF4A (hepatocyte nuclear factor 4 alpha): TRRUST; PMID 11585914
- HOXA4 (homeobox A4): TFactS; PMID 9636177
- HOXB1 (homeobox B1): ExTRI; PMID 8097725
- HOXD4 (homeobox D4): TFactS; PMID 7908827
- IGBP1 (immunoglobulin binding protein 1): ExTRI; PMID 23460729
- IL1B (interleukin 1 beta): ExTRI; PMID 12145812
- IL2 (interleukin 2): ExTRI; PMID 1652063
- IRAK1 (interleukin 1 receptor associated kinase 1): ExTRI; PMID 19752193
- KRAS (KRas proto-oncogene, GTPase): ExTRI; PMID 10080908
- KRT14 (keratin 14): ExTRI; PMID 21949697
- KRT9 (keratin 9): ExTRI; PMID 21949697
- LCOR (ligand dependent nuclear receptor corepressor): ExTRI; PMID 12719467
- MAFB (MAF bZIP transcription factor B): GEREDB; PMID 19546303
- MAOB (monoamine oxidase B): DoRothEA-A, ExTRI, HTRI, NTNU curated, TRRUST; PMID 19401466
- MED1 (mediator complex subunit 1): ExTRI; PMID 17641689
- MED25 (mediator complex subunit 25): ExTRI; PMID 21110951
- MEST (mesoderm specific transcript): ExTRI; PMID 21911359
- MIR21 (microRNA 21): ExTRI; PMID 21131358
- MMP1 (matrix metallopeptidase 1): ExTRI, GEREDB; PMID 10415749, 15246741, 1682056
- MPO (myeloperoxidase): TFactS; PMID 16675706
- MUC4 (mucin 4, cell surface associated): GEREDB; PMID 10938282
- MUC5AC (mucin 5AC, oligomeric mucus/gel-forming): ExTRI, GEREDB, NTNU curated, TRRUST; PMID 11171071, 12042033
- NES (nestin): TFactS; PMID 10222142
- NFATC1 (nuclear factor of activated T cells 1): GEREDB; PMID 19546303
- NOS2 (nitric oxide synthase 2): ExTRI; PMID 17306764
- NPM1 (nucleophosmin 1): ExTRI; PMID 10753851
- NPR1 (natriuretic peptide receptor 1): ExTRI; PMID 20864529, 24714214
- NR2F2 (nuclear receptor subfamily 2 group F member 2): ExTRI; PMID 20195529
- NRIP1 (nuclear receptor interacting protein 1): DoRothEA-A, HTRI; PMID 21310893
- OLFM4 (olfactomedin 4): ExTRI, GEREDB; PMID 20724538
- ORM1 (orosomucoid 1): ExTRI, NTNU curated; PMID 15157739
- OTX2 (orthodenticle homeobox 2): ExTRI; PMID 9006080
- PCK1 (phosphoenolpyruvate carboxykinase 1): ExTRI; PMID 21519922
- PCP2 (Purkinje cell protein 2): ExTRI, NTNU curated; PMID 9224660
- PLAT (plasminogen activator, tissue type): DoRothEA-A, GEREDB, HTRI; PMID 12935977, 19538480, 7556191
- PLAU (plasminogen activator, urokinase): ExTRI, NTNU curated, TRRUST; PMID 10361124
- PML (PML nuclear body scaffold): ExTRI, GEREDB; PMID 12207890, 1319828, 15688037, 1652368, 7808017, 7934155, 7967725, 9462740
- PRPH2 (peripherin 2): ExTRI; PMID 18326047
- PTOV1 (PTOV1 extended AT-hook containing adaptor protein): ExTRI; PMID 21110951, 23321499
- RARA (retinoic acid receptor alpha): ExTRI; PMID 11839811, 12079996, 1650576, 21949697, 24821728, 7585542, 7789618, 9626663
- RARG (retinoic acid receptor gamma): ExTRI; PMID 1650576
- RB1 (RB transcriptional corepressor 1): ExTRI; PMID 11583987
- RBP1 (retinol binding protein 1): TFactS
- RLBP1 (retinaldehyde binding protein 1): ExTRI; PMID 10611353
- RPTOR (regulatory associated protein of MTOR complex 1): DoRothEA-A, ExTRI, HTRI, TRRUST; PMID 21060808
- SERPINF1 (serpin family F member 1): ExTRI; PMID 19608741
- SHH (sonic hedgehog signaling molecule): ExTRI; PMID 9233805
- SIRT1 (sirtuin 1): ExTRI; PMID 19934264
- SLC10A2 (solute carrier family 10 member 2): ExTRI; PMID 15239098
- SLC11A1 (solute carrier family 11 member 1): ExTRI; PMID 23460729
- SLC51B (SLC51 subunit beta): ExTRI; PMID 24264050
- SMAD3 (SMAD family member 3): HTRI; PMID 21310893
- SPI1 (Spi-1 proto-oncogene): ExTRI; PMID 12032776, 23770850
- STMN1 (stathmin 1): ExTRI; PMID 17001604
- TFAP2A (transcription factor AP-2 alpha): ExTRI, NTNU curated; PMID 20195529
- TGFB1 (transforming growth factor beta 1): NTNU curated; PMID 8264664
- TGM2 (transglutaminase 2): GEREDB; PMID 1705423, 7890733
- THRA (thyroid hormone receptor alpha): ExTRI; PMID 1682056
- TIMM17A (translocase of inner mitochondrial membrane 17A): ExTRI; PMID 9714701
- TMSB10 (thymosin beta 10): ExTRI; PMID 1315216
- TNFAIP2 (TNF alpha induced protein 2): DoRothEA-A, HTRI; PMID 21310893
- TNIP1 (TNFAIP3 interacting protein 1): ExTRI; PMID 23228856, 23464785
- TPO (thyroid peroxidase): DoRothEA-A, HTRI; PMID 14725900
- TRH (thyrotropin releasing hormone): ExTRI; PMID 10537125
- TRIB1 (tribbles pseudokinase 1): ExTRI; PMID 21053424
- TSHB (thyroid stimulating hormone subunit beta): ExTRI, NTNU curated; PMID 7835286, 9296372
- UCP1 (uncoupling protein 1): ExTRI; PMID 10600643, 22561685
- WDR11 (WD repeat domain 11): ExTRI; PMID 21685476
- WNT1 (Wnt family member 1): ExTRI; PMID 8619133
- ZBTB16 (zinc finger and BTB domain containing 16): ExTRI, GEREDB; PMID 11106752, 21949697, 24821728
